MNXR118758: reaction in the MetaNetX namespace

Reaction: 2'-hydroxy-beta-oxo-L-tyrosine-S-[NovH protein] = a NovH peptidyl-carrier protein + 2 H(+) + 3-amino-4,7-dihydroxycoumarin
Mass and charge balanced.
Compounds:
- 2'-hydroxy-beta-oxo-L-tyrosine-S-[NovH protein] (MNXM147699; metacycM:2-OH-beta-keto-Tyr-S-NovH), C23H33N4O12PS*2, charge 0, SMILES [*]N[C@@H](COP(=O)([O-])OCC(C)(C)[C@@H](O)C(=O)NCCC(=O)NCCSC(=O)[C@@H]([NH3+])C(=O)C1=CC=C(O)C=C1O)C([*])=O
- a NovH peptidyl-carrier protein (MNXM147995; metacycM:NovH-proteins), C14H25N3O8PS*2, charge -1, SMILES [*]N[C@@H](COP(=O)([O-])OCC(C)(C)[C@@H](O)C(=O)NCCC(=O)NCCS)C([*])=O
- H(+) (MNXM1; mnx:PROTON), H, charge 1, SMILES [H+]
- 3-amino-4,7-dihydroxycoumarin (MNXM6084; chebi:74156), C9H6NO4, charge -1, SMILES NC1=C(O)C2=CC=C([O-])C=C2OC1=O

The same reaction in each source database:
- MetaCyc RXN-14548: 2'-hydroxy-beta-oxo-L-tyrosine-S-[NovH protein] => 3-amino-4,7-dihydroxycoumarin + a NovH peptidyl-carrier protein + H+
